TRANSPORT, ENDOPLASMIC RETICULAR in Cricetulus griseus
Subsystem of iCHOv1, a genome-scale metabolic model of Cricetulus griseus. It holds 149 reactions and 9 genes.

reaction | equation | compartment | EC | gene rule | PMID
11DOCRTSLtr: 11-deoxycortisol intracellular transport | 11docrtsl c [cytosol] <=> 11docrtsl c [endoplasmic reticulum] | several | - | - | -
11DOCRTSTRNtr: 11-deoxycorticosterone intracellular transport | 11-Deoxycorticosterone [cytosol] <=> 11-Deoxycorticosterone [endoplasmic reticulum] | several | - | - | -
4MPTNLtr: 4-methylpentanal transport (ER) | 4-Methylpentanal [cytosol] <=> 4-Methylpentanal [endoplasmic reticulum] | several | - | - | -
5ADTSTSTERONEGLCtr: Glucuronidated compound transport | 5alpha-Dihydrotestosterone glucuronide [cytosol] <=> 5alpha-Dihydrotestosterone glucuronide [endoplasmic reticulum] | several | - | - | -
5ADTSTSTERONEtr: 5 alpha dihydrotesterone intracellular transport | 5alpha-Dihydrotestosterone [endoplasmic reticulum] <=> 5alpha-Dihydrotestosterone [cytosol] | several | - | - | -
6HTSTSTERONEtr: Hydroxylated testosterone transport | 6 beta hydroxy testosterone [cytosol] <=> 6 beta hydroxy testosterone [endoplasmic reticulum] | several | - | - | -
7DHCHSTEROLtr: Cholesterol precursor intracellular transport | Cholesta-5,7-dien-3beta-ol [endoplasmic reticulum] <=> Cholesta-5,7-dien-3beta-ol [cytosol] | several | - | - | -
ACALDtr: Acetaldehyde reversible transport (ER) | Acetaldehyde [endoplasmic reticulum] <=> Acetaldehyde [cytosol] | several | - | - | -
ACCOAtr: Acetyl-coa transport | Acetyl-CoA [cytosol] <=> Acetyl-CoA [endoplasmic reticulum] | several | - | Slc33a1 | -
AHANDROSTANGLCtr: Glucuronidated compound transport | Etiocholan-3alpha-ol-17-one 3-glucuronide [cytosol] <=> Etiocholan-3alpha-ol-17-one 3-glucuronide [endoplasmic reticulum] | several | - | - | -
ARACHDtr: Intracellular transport | Arachidonic acid [cytosol] <=> Arachidonic acid [endoplasmic reticulum] | several | - | - | -
r2507: Utilized transport | Arachidonic acid [cytosol] + L-Carnitine [endoplasmic reticulum] <=> Arachidonic acid [endoplasmic reticulum] + L-Carnitine [cytosol] | several | - | - | -
r0002: Active transport | L-Carnitine [cytosol] <=> L-Carnitine [endoplasmic reticulum] | several | - | - | -
r1004: Facilitated diffusion | Malonyl-Carnitin [endoplasmic reticulum] + L-Carnitine [cytosol] <=> Malonyl-Carnitin [cytosol] + L-Carnitine [endoplasmic reticulum] | several | - | - | -
r0995: Mitochondrial Carrier (MC) TCDB:2.A.29.8.3 | O Acetylcarnitine [endoplasmic reticulum] + L-Carnitine [cytosol] <=> O Acetylcarnitine [cytosol] + L-Carnitine [endoplasmic reticulum] | several | - | - | -
r0998: Facilitated diffusion | L-Carnitine [cytosol] + L-Palmitoylcarnitine [endoplasmic reticulum] <=> L-Carnitine [endoplasmic reticulum] + L-Palmitoylcarnitine [cytosol] | several | - | - | -
r1000: Facilitated diffusion | L-Carnitine [cytosol] + Hexadecenoyl carnitine [endoplasmic reticulum] <=> L-Carnitine [endoplasmic reticulum] + Hexadecenoyl carnitine [cytosol] | several | - | - | -
r1002: Facilitated diffusion | L-Carnitine [cytosol] + Linoleyl carnitine [endoplasmic reticulum] <=> L-Carnitine [endoplasmic reticulum] + Linoleyl carnitine [cytosol] | several | - | - | -
r2508: Utilized transport | L-Carnitine [endoplasmic reticulum] + Hexadecanoate (n-C16:0) [cytosol] <=> L-Carnitine [cytosol] + Hexadecanoate (n-C16:0) [endoplasmic reticulum] | several | - | - | -
r2509: Utilized transport | L-Carnitine [endoplasmic reticulum] + Octadecenoate (n-C18:1) [cytosol] <=> L-Carnitine [cytosol] + Octadecenoate (n-C18:1) [endoplasmic reticulum] | several | - | - | -
r2510: Utilized transport | L-Carnitine [endoplasmic reticulum] + Stearidonic acid C18:4, n-3 [cytosol] <=> L-Carnitine [cytosol] + Stearidonic acid C18:4, n-3 [endoplasmic reticulum] | several | - | - | -
r2511: Utilized transport | L-Carnitine [endoplasmic reticulum] + Linoleic acid (all cis C18:2) n-6 [cytosol] <=> L-Carnitine [cytosol] + Linoleic acid (all cis C18:2) n-6 [endoplasmic reticulum] | several | - | - | -
r2512: Utilized transport | L-Carnitine [cytosol] + Gamma-linolenic acid [endoplasmic reticulum] => L-Carnitine [endoplasmic reticulum] + Gamma-linolenic acid [cytosol] | several | - | - | -
r2514: Utilized transport | L-Carnitine [endoplasmic reticulum] + Hexadecenoate (n-C16:1) [cytosol] <=> L-Carnitine [cytosol] + Hexadecenoate (n-C16:1) [endoplasmic reticulum] | several | - | - | -
r2513: Utilized transport | L-Carnitine [cytosol] + Alpha-Linolenic acid, C18:3, n-3 [endoplasmic reticulum] => L-Carnitine [endoplasmic reticulum] + Alpha-Linolenic acid, C18:3, n-3 [cytosol] | several | - | - | -
r2515: Utilized transport | L-Carnitine [cytosol] + Dihomo-gamma-linolenic acid (n-6) [endoplasmic reticulum] => L-Carnitine [endoplasmic reticulum] + Dihomo-gamma-linolenic acid (n-6) [cytosol] | several | - | - | -
HDCAter: Palmitate ER export | Hexadecanoate (n-C16:0) [endoplasmic reticulum] <=> Hexadecanoate (n-C16:0) [cytosol] | several | - | - | -
AHCYStr: S-Adenosyl-L-homocysteine intracellular diffusion | S-Adenosyl-L-homocysteine [cytosol] <=> S-Adenosyl-L-homocysteine [endoplasmic reticulum] | several | - | - | -
AMETr: S-Adenosyl-L-methionine intracellular diffusion | S-Adenosyl-L-methionine [cytosol] <=> S-Adenosyl-L-methionine [endoplasmic reticulum] | several | - | - | -
AMPtr: AMP transporter, endoplasmic reticulum | AMP [cytosol] <=> AMP [endoplasmic reticulum] | several | - | - | -
ANDRSTRNGLCtr: Glucuronidated compound transport (ER) | Androsterone glucuronide [cytosol] <=> Androsterone glucuronide [endoplasmic reticulum] | several | - | - | -
ANDRSTRNtr: Androsterone intracellular transport | Andrstrn c [endoplasmic reticulum] <=> Andrstrn c [cytosol] | several | - | - | -
ATP1ter: ADP/ATP transporter, endoplasmic reticulum | ADP [endoplasmic reticulum] + ATP [cytosol] <=> ADP [cytosol] + ATP [endoplasmic reticulum] | several | 2.7.4.6 | - | -
ATP2ter: AMP/ATP transporter, endoplasmic reticulum | AMP [endoplasmic reticulum] + ATP [cytosol] <=> AMP [cytosol] + ATP [endoplasmic reticulum] | several | - | - | -
Asn_X_Ser_Thrtr: Asn-X-Ser/Thr transport (from ER to lysosome) | Asn X Ser FSLASH Thr l [endoplasmic reticulum] <=> Asn X Ser FSLASH Thr l [lysosome] | several | - | - | -
BZtr: Benzene transporter, endoplasmic reticulum | Benzoate [cytosol] <=> Benzoate [endoplasmic reticulum] | several | - | - | -
CHSTEROLtrc: Transport of cholesterol into the cytosol | Chsterol c [endoplasmic reticulum] <=> Chsterol c [cytosol] | several | - | - | -
CO2ter: CO2 endoplasmic reticular transport via diffusion | CO2 [cytosol] <=> CO2 [endoplasmic reticulum] | several | - | - | -
COAtr: COA transporter, endoplasmic reticulum | CoA [cytosol] <=> CoA [endoplasmic reticulum] | several | - | - | -
BILDGLCURtr: Glucuronidated compound transport | Bilirubin beta-diglucuronide [cytosol] <=> Bilirubin beta-diglucuronide [endoplasmic reticulum] | several | - | - | -
BILIRUBtr: Lipid, flip-flop intracellular transport | Bilirubin cytosol [cytosol] <=> Bilirubin cytosol [endoplasmic reticulum] | several | - | - | -
r0960: Resistance-Nodulation-Cell Division (RND) TCDB:2.A.65.1.1 | Bilirubin cytosol [cytosol] + Sodium [cytosol] <=> Bilirubin cytosol [endoplasmic reticulum] + Sodium [endoplasmic reticulum] | several | - | - | -
CAATPaser: Calcium ATPase, endoplasmic reticulum | ATP [cytosol] + 2 Calcium [cytosol] + H2O [cytosol] => ADP [cytosol] + 2 Calcium [endoplasmic reticulum] + H+ [endoplasmic reticulum] + Phosphate [cytosol] | several | - | Atp2a3 | -
CBPter: Carbamoyl phosphate transport, endoplasmic reticulum | Carbamoyl phosphate [cytosol] + Phosphate [cytosol] + Diphosphate [cytosol] <=> Carbamoyl phosphate [endoplasmic reticulum] + Phosphate [endoplasmic reticulum] + Diphosphate [endoplasmic reticulum] | several | - | - | -
CERT1rt_cho: Ceramide transport protein | N-acylsphingosine [cytosol] <=> N-acylsphingosine [endoplasmic reticulum] | several | - | Cert1 | -
CERT2rt_cho: Ceramide transport protein | D-glucosyl-N-acylsphingosine [cytosol] <=> D-glucosyl-N-acylsphingosine [endoplasmic reticulum] | several | - | Cert1 | -
CHOLtr: Choline intracellular transport | Choline [endoplasmic reticulum] <=> Choline [cytosol] | several | - | - | -
CRTSLtr: Cortisol intracellular transport | Crtsl c [cytosol] <=> Crtsl c [endoplasmic reticulum] | several | - | - | -
CRTSTRNtr: Corticosterone intracellular transport | Corticosterone [cytosol] <=> Corticosterone [endoplasmic reticulum] | several | - | - | -
DAG_CHOter: Diacylglycerol ER export | Diglyceride [endoplasmic reticulum] => Diglyceride [cytosol] | several | - | - | -
DHEAtr: Dehydroepiandrosterone transport | Dehydroepiandrosterone [endoplasmic reticulum] <=> Dehydroepiandrosterone [cytosol] | several | - | - | -
EBASTINEOHtr: Xenobiotic transport | Hydroxylated ebastine [endoplasmic reticulum] <=> Hydroxylated ebastine [cytosol] | several | - | - | -
EBASTINEtr: Xenobiotic transport | Ebastine c [endoplasmic reticulum] <=> Ebastine c [cytosol] | several | - | - | -
ESTRADIOLGLCtr: Glucuronidated compound transport | 17beta-estradiol 3-glucosiduronic acid [cytosol] <=> 17beta-estradiol 3-glucosiduronic acid [endoplasmic reticulum] | several | - | - | -
ESTRADIOLtr: Estradiol intracellular transport | Estradiol c [endoplasmic reticulum] <=> Estradiol c [cytosol] | several | - | - | -
ESTRIOLGLCtr: Glucuronidated compound transport | 16-Glucuronide-estriol [cytosol] <=> 16-Glucuronide-estriol [endoplasmic reticulum] | several | - | - | -
ESTRIOLtr: Estriol intracellular transport | Estriol c [endoplasmic reticulum] <=> Estriol c [cytosol] | several | - | - | -
ESTRONEGLCtr: Glucuronidated compound transport | Estrone 3-glucosiduronic acid [cytosol] <=> Estrone 3-glucosiduronic acid [endoplasmic reticulum] | several | - | - | -
ESTRONEtr: Estrone intracellular transport | Estrone cytosol [endoplasmic reticulum] <=> Estrone cytosol [cytosol] | several | - | - | -
FADH2tru: FADH2 transporter, endoplasmic reticulum | FADH2 [cytosol] => FADH2 [endoplasmic reticulum] | several | - | - | -
FADtru: FAD transporter, endoplasmic reticulum | FAD [endoplasmic reticulum] => FAD [cytosol] | several | - | - | -
FRDPtcr: Transport of Farnesyl diphosphate into the endoplasmic reticulum | Farnesyl diphosphate [cytosol] <=> Farnesyl diphosphate [endoplasmic reticulum] | several | - | - | -
FORtr: FOR transporter, endoplasmic reticulum | Formate [cytosol] <=> Formate [endoplasmic reticulum] | several | - | - | -
G6Pt6er: Glucose 6-phosphate, inorganic phosphate antiport, endoplasmic reticular transport | D-Glucose 6-phosphate [cytosol] + Phosphate [endoplasmic reticulum] <=> D-Glucose 6-phosphate [endoplasmic reticulum] + Phosphate [cytosol] | several | - | Slc37a1 or Slc37a4 or Slc37a2 | -
G6Pter: Glucose 6 phosphate endoplasmic reticular transport via diffusion | D-Glucose 6-phosphate [cytosol] <=> D-Glucose 6-phosphate [endoplasmic reticulum] | several | - | - | -
GACPAILter_cho: Glucosaminyl-acylphosphatidylinositol ER flippase | Glucosaminyl-acylphosphatidylinositol [cytosol] => Glucosaminyl-acylphosphatidylinositol [endoplasmic reticulum] | several | - | - | -
GLCURter: Glucuronate endoplasmic reticular transport | D-Glucuronate [cytosol] => D-Glucuronate [endoplasmic reticulum] | several | - | - | -
GLCter: Glucose transport, endoplasmic reticulum | D-Glucose [cytosol] <=> D-Glucose [endoplasmic reticulum] | several | - | - | -
GLACter: D-glucurono-6,3-lactone transport, endoplasmic reticulum | D-glucurono-6,3-lactone [cytosol] <=> D-glucurono-6,3-lactone [endoplasmic reticulum] | several | - | - | -
H2Oter: H2O endoplasmic reticulum transport | H2O [cytosol] <=> H2O [endoplasmic reticulum] | several | - | Aqp5 or Aqp11 | -
GTHRDtr: Glutathione transport via diffusion | Reduced glutathione [cytosol] <=> Reduced glutathione [endoplasmic reticulum] | several | - | - | -
GULLACter: Gulonolactone endoplasmic reticular transport | L-Gulono-1,4-lactone [cytosol] => L-Gulono-1,4-lactone [endoplasmic reticulum] | several | - | - | -
GULNter: L-gulonate endoplasmic reticular export | L-gulonate [endoplasmic reticulum] => L-gulonate [cytosol] | several | - | - | -
GLUtr: Intracellular transport | L-Glutamate [cytosol] <=> L-Glutamate [endoplasmic reticulum] | several | - | - | -
HESTRATRIOLtr: Hydroxylated estrogen derivative transport | 4,17 dihydroxy estradiol [cytosol] <=> 4,17 dihydroxy estradiol [endoplasmic reticulum] | several | - | - | -
H2O2ter: Hydrogen peroxide transport, endoplasmic reticulum | Hydrogen peroxide [cytosol] <=> Hydrogen peroxide [endoplasmic reticulum] | several | - | - | -
Htr: H transporter, endoplasmic reticulum | H+ [cytosol] <=> H+ [endoplasmic reticulum] | several | - | - | -
IPDPtr: Isopentenyl diphosphate transport (ER) | Isopentenyl diphosphate [endoplasmic reticulum] <=> Isopentenyl diphosphate [cytosol] | several | - | - | -
LEUKTRA4tr: Leukotriene intracellular transport | Leukotriene A4 cytosol [cytosol] <=> Leukotriene A4 cytosol [endoplasmic reticulum] | several | - | - | -
LEUKTRB4tr: Leukotriene intracellular transport | Leukotriene B4(1-) [cytosol] <=> Leukotriene B4(1-) [endoplasmic reticulum] | several | - | - | -
LEUKTRD4tr: Leukotriene intracellular transport | Leukotriene D4 ER [cytosol] <=> Leukotriene D4 ER [endoplasmic reticulum] | several | - | - | -
MANter: Mannose efflux from endoplasmic reticulum | D-Mannose [endoplasmic reticulum] => D-Mannose [cytosol] | several | - | - | -
MEOHtr: Methanol transporter, endoplasmic reticulum | Methanol [cytosol] <=> Methanol [endoplasmic reticulum] | several | - | - | -
NADHtru: NADH transporter, endoplasmic reticulum | NADH [cytosol] => NADH [endoplasmic reticulum] | several | - | - | -
NADPHtru: NADPH transporter, endoplasmic reticulum | NADPH [cytosol] => NADPH [endoplasmic reticulum] | several | - | - | -
NADPtru: NADP transporter, endoplasmic reticulum | NADP+ [endoplasmic reticulum] => NADP+ [cytosol] | several | - | - | -
NADtru: NAD transporter, endoplasmic reticulum | NAD+ [endoplasmic reticulum] => NAD+ [cytosol] | several | - | - | -
O2ter: O2  transport  endoplasmic reticulum | O2 [cytosol] <=> O2 [endoplasmic reticulum] | several | - | - | -
PA_CHOter: Phosphatidate scramblase | Phosphatidate(2-) [cytosol] <=> Phosphatidate(2-) [endoplasmic reticulum] | several | - | - | -
PCHOL_CHOter: Phosphatidylcholine scramblase | Phosphatidylcholine [cytosol] <=> Phosphatidylcholine [endoplasmic reticulum] | several | - | - | -
PE_CHOter: Phosphatidylethanolamine scramblase | Phosphatidylethanolamine [cytosol] <=> Phosphatidylethanolamine [endoplasmic reticulum] | several | - | - | -
PPItr: Diphosphate transporter, endoplasmic reticulum | Diphosphate [cytosol] <=> Diphosphate [endoplasmic reticulum] | several | - | - | -
PROSTGI2tr: Prostaglandin I2 transport (ER) | Prostaglandin I2 [cytosol] <=> Prostaglandin I2 [endoplasmic reticulum] | several | - | - | -
PRGNLONEtr: Pregnenolone intracellular transport | Prgnlone c [cytosol] <=> Prgnlone c [endoplasmic reticulum] | several | - | - | -
PS_CHOter: Phosphatidylserine scramblase | Phosphatidylserine [cytosol] <=> Phosphatidylserine [endoplasmic reticulum] | several | - | - | -
PIter: Phosphate transport, endoplasmic reticulum | Phosphate [endoplasmic reticulum] <=> Phosphate [cytosol] | several | - | - | -
RETNGLCt2r: Retinoyl glucuronide efflux (13-cis) from ER | 13-cis-retinoyl glucuronide [endoplasmic reticulum] => 13-cis-retinoyl glucuronide [cytosol] | several | - | - | -
RETNGLCt2: Retinoyl glucuronide efflux (13-cis) | 13-cis-retinoyl glucuronide [cytosol] => 13-cis-retinoyl glucuronide [extracellular space] | several | - | - | -
RETNGLCtr: Retinoyl glucuronide efflux from ER | Retinoyl glucuronide [endoplasmic reticulum] => Retinoyl glucuronide [cytosol] | several | - | - | -
RETNtr: Retinoic acid transport in ER | Retinoate [cytosol] => Retinoate [endoplasmic reticulum] | several | - | - | -
RETNtr2: Retinoic acid transport in ER (13-cis) | 13-cis-retinoate [cytosol] => 13-cis-retinoate [endoplasmic reticulum] | several | - | - | -
SPH1Pter: Sphinganine 1 phosphate endoplasmic reticular transport | Sphinganine 1 phosphate [cytosol] <=> Sphinganine 1 phosphate [endoplasmic reticulum] | several | - | - | -
SPHGNtr: Sphinganine intracellular transport | Sphinganine [endoplasmic reticulum] <=> Sphinganine [cytosol] | several | - | - | -
SPHINGStr: Sphingosine intracellular transport | Sphingosine cytosol [cytosol] <=> Sphingosine cytosol [endoplasmic reticulum] | several | - | - | -
SPHS1Ptr: Sphingosine-1-phosphate transport | Sphingosine 1-phosphate [cytosol] <=> Sphingosine 1-phosphate [endoplasmic reticulum] | several | - | - | -
TMLYSter: Trimethyl-L-lysine transport (ER to cytosol) | N6,N6,N6-Trimethyl-L-lysine [endoplasmic reticulum] => N6,N6,N6-Trimethyl-L-lysine [cytosol] | several | - | - | -
XOL7AH2tr: Lipid, flip-flop intracellular transport | 3alpha,7alpha-Dihydroxy-5beta-cholestane [cytosol] <=> 3alpha,7alpha-Dihydroxy-5beta-cholestane [endoplasmic reticulum] | several | - | - | -
XOLDIOLONEt: Lipid, flip-flop intracellular transport | 7alpha,12alpha-Dihydroxycholest-4-en-3-one [cytosol] <=> 7alpha,12alpha-Dihydroxycholest-4-en-3-one [endoplasmic reticulum] | several | - | - | -
XOLDIOLONEtm: Lipid, flip-flop intracellular transport | 7alpha,12alpha-Dihydroxycholest-4-en-3-one [mitochondria] <=> 7alpha,12alpha-Dihydroxycholest-4-en-3-one [endoplasmic reticulum] | several | - | - | -
XOLTRI24tc: 24 trihydroxy cholesterol transport | 7-alpha,24(S)-Dihydroxycholesterol [endoplasmic reticulum] <=> 7-alpha,24(S)-Dihydroxycholesterol [cytosol] | several | - | - | -
XOLTRI25tc: 25 trihydroxy cholesterol transport | 7-alpha,25-Dihydroxycholesterol [endoplasmic reticulum] <=> 7-alpha,25-Dihydroxycholesterol [cytosol] | several | - | - | -
XOLTRI27tc: 27 trihydroxy cholesterol transport | 7-alpha,27-Dihydroxycholesterol [endoplasmic reticulum] <=> 7-alpha,27-Dihydroxycholesterol [cytosol] | several | - | - | -
XOLTRIOLtr: Lipid, flip-flop intracellular transport | 3alpha,7alpha,12alpha-Trihydroxy-5beta-cholestane [cytosol] <=> 3alpha,7alpha,12alpha-Trihydroxy-5beta-cholestane [endoplasmic reticulum] | several | - | - | -
TSTSTERONEGLCtr: Glucuronidated compound transport | Testosterone 3-glucosiduronic acid [cytosol] <=> Testosterone 3-glucosiduronic acid [endoplasmic reticulum] | several | - | - | -
TSTSTERONEtr: Testosterone intracellular transport | Tststerone c [endoplasmic reticulum] <=> Tststerone c [cytosol] | several | - | - | -
r0826: Transport reaction | Myo-Inositol [cytosol] => Myo-Inositol [endoplasmic reticulum] | several | - | - | -
r0840: Free diffusion | Alpha-D-Ribose 5-phosphate [cytosol] <=> Alpha-D-Ribose 5-phosphate [endoplasmic reticulum] | several | - | - | -
r0841: Free diffusion | D-Ribulose 5-phosphate [cytosol] <=> D-Ribulose 5-phosphate [endoplasmic reticulum] | several | - | - | -
r0842: Postulated transport reaction | UDPglucose [cytosol] <=> UDPglucose [endoplasmic reticulum] | several | - | - | -
UDPGLCter: UDP-Glc endoplasmic reticulum transport via CMP antiport | UDPglucose [cytosol] + UMP [endoplasmic reticulum] <=> UDPglucose [endoplasmic reticulum] + UMP [cytosol] | several | - | - | -
UDPGLCAter: UDPGlcA endoplasmic reticulum transport via UMP antiport | UDP-D-glucuronate [endoplasmic reticulum] + UMP [cytosol] <=> UDP-D-glucuronate [cytosol] + UMP [endoplasmic reticulum] | several | - | Slc35d1 | -
r2519: Utilized transport | UDP-D-glucuronate [cytosol] <=> UDP-D-glucuronate [endoplasmic reticulum] | several | - | - | -
UDPXYLter: UDP-Xyl endoplasmic reticular transport via CMP antiport | UDP-D-xylose [cytosol] + UMP [endoplasmic reticulum] <=> UDP-D-xylose [endoplasmic reticulum] + UMP [cytosol] | several | - | - | -
UGALNACter: UDP-GalNAc endoplasmic reticulum transport via CMP antiport | UDP-N-acetyl-D-galactosamine [cytosol] + UMP [endoplasmic reticulum] <=> UDP-N-acetyl-D-galactosamine [endoplasmic reticulum] + UMP [cytosol] | several | - | Slc35d1 | -
UMPtr: UMP transport (ER) | UMP [cytosol] <=> UMP [endoplasmic reticulum] | several | - | - | -
r0845: Drug/Metabolite Transporter (DMT) TCDB:2.A.7.12.7 | UDP-N-acetyl-D-glucosamine [cytosol] + UMP [endoplasmic reticulum] => UDP-N-acetyl-D-glucosamine [endoplasmic reticulum] + UMP [cytosol] | several | - | - | -
r0908: Postulated transport reaction | N-Acetyl-D-glucosamine [cytosol] <=> N-Acetyl-D-glucosamine [endoplasmic reticulum] | several | - | - | -
r1010: Postulated transport reaction | N-[(R)-pantothenoyl]-L-cysteinate [cytosol] <=> N-[(R)-pantothenoyl]-L-cysteinate [mitochondria] | several | - | - | -
r1011: Transport reaction | 3alpha,7alpha-Dihydroxy-5beta-cholestanate [cytosol] => 3alpha,7alpha-Dihydroxy-5beta-cholestanate [endoplasmic reticulum] | several | - | - | -
r0931: Transport reaction | Arachidonic acid [lysosome] => Arachidonic acid [endoplasmic reticulum] | several | - | - | -
TXA2tr: Thromboxane A2 intracellular transport | Thromboxane A2 [cytosol] <=> Thromboxane A2 [endoplasmic reticulum] | several | - | - | -
r1013: Transport reaction | 3alpha,7alpha,12alpha-Trihydroxy-5beta-cholestanoate [cytosol] => 3alpha,7alpha,12alpha-Trihydroxy-5beta-cholestanoate [endoplasmic reticulum] | several | - | - | -
r1018: Transport reaction | Chenodeoxycholoyl coenzyme a [endoplasmic reticulum] <=> Chenodeoxycholoyl coenzyme a [cytosol] | several | - | - | -
r0968: Postulated transport reaction | N-Acetyl-D-mannosamine [endoplasmic reticulum] => N-Acetyl-D-mannosamine [extracellular space] | several | - | - | -
r0970: Active transport | Cholate c [cytosol] <=> Cholate c [endoplasmic reticulum] | several | - | - | -
r0983: Solute carrier family 27 (fatty acid transporter), member 5 TCDB:4.C.1.1.5 TCDB:4.C.1.1.8 | Stearidonic acid C18:4, n-3 [lysosome] => Stearidonic acid C18:4, n-3 [endoplasmic reticulum] | several | - | - | -
r0989: Postulated transport reaction | Choloyl-CoA(4-) [endoplasmic reticulum] <=> Choloyl-CoA(4-) [cytosol] | several | - | - | -
r1129: Transport reaction | ApoA1 [cytosol] => ApoA1 [endoplasmic reticulum] | several | - | - | -
r0994: Facilitated diffusion | Chenodeoxycholate [cytosol] <=> Chenodeoxycholate [endoplasmic reticulum] | several | - | - | -
r1159: Vesicular transport | CDPcholine [cytosol] <=> CDPcholine [endoplasmic reticulum] | several | - | - | -
r1303: Vesicular transport | Hexadecenoate (n-C16:1) [lysosome] => Hexadecenoate (n-C16:1) [endoplasmic reticulum] | several | - | - | -
r1318: Transport reaction | Linoleic coenzyme A [cytosol] <=> Linoleic coenzyme A [endoplasmic reticulum] | several | - | - | -
r2505: ATP-binding Cassette (ABC) TCDB:3.A.1.208.8 | 2-[(4R)-4-[(1S,2S,5R,7R,10R,11S,14R,15R)-2,15-dimethyl-5-(sulfonatooxy)tetracyclo[8.7.0.0^{2,7}.0^{11,15}]heptadecan-14-yl]pentanamido]ethane-1-sulfonate [cytosol] + ATP [cytosol] + H2O [cytosol] => 2-[(4R)-4-[(1S,2S,5R,7R,10R,11S,14R,15R)-2,15-dimethyl-5-(sulfonatooxy)tetracyclo[8.7.0.0^{2,7}.0^{11,15}]heptadecan-14-yl]pentanamido]ethane-1-sulfonate [extracellular space] + ADP [cytosol] + H+ [cytosol] + Phosphate [cytosol] | several | - | - | -
r2506: Utilized transport | Sodium [cytosol] + Phosphate [cytosol] <=> Sodium [endoplasmic reticulum] + Phosphate [endoplasmic reticulum] | several | - | - | -
r2521: Utilized transport | Phosphate [endoplasmic reticulum] + Diphosphate [cytosol] <=> Phosphate [cytosol] + Diphosphate [endoplasmic reticulum] | several | - | - | -
r2537: Utilized transport | Gamma-linolenoyl-CoA [cytosol] <=> Gamma-linolenoyl-CoA [endoplasmic reticulum] | several | - | - | -
r2538: Utilized transport | Dihomo-gamma-linolenyl coenzyme A [cytosol] <=> Dihomo-gamma-linolenyl coenzyme A [endoplasmic reticulum] | several | - | - | -
XOL7AONEtr: Lipid, flip-flop intracellular transport | 7alpha-Hydroxycholest-4-en-3-one [cytosol] <=> 7alpha-Hydroxycholest-4-en-3-one [endoplasmic reticulum] | several | - | - | -
r1024: Active transport | ATP [endoplasmic reticulum] + H2O [endoplasmic reticulum] + 7alpha-Hydroxycholest-4-en-3-one [endoplasmic reticulum] => ADP [endoplasmic reticulum] + H+ [endoplasmic reticulum] + Phosphate [endoplasmic reticulum] + 7alpha-Hydroxycholest-4-en-3-one [cytosol] | several | - | - | -